A drug group

Class:
* Antineoplastic
* DG01677  Alkylating agent
* DG01678  Nitrogen mustard analog

Name of this drug group: Estramustine
KEGG drug group DG00724

Members:
* D04066  Estramustine (USAN/INN)
* D02398  Estramustine phosphate sodium (USAN)
* D06397  Estramustine phosphate sodium hydrate (JAN)  <JP>

Comment:
* ATC code: L01XX11
